Pathway: GMP biosynthesis
Organism: Nitratiruptor sp. (strain SB155-2)

Class: Purine metabolism

Sub-pathway: GMP from XMP (L-Gln route)
Step 1 of 1: GMP synthase [glutamine-hydrolyzing], gene guaA (NIS_1339), UniProt A6Q4N8, EC 6.3.5.2
  XMP + L-glutamine + ATP + H2O = GMP + L-glutamate + AMP + diphosphate + 2 H(+) [RHEA:11680]
  Function: Catalyzes the synthesis of GMP from XMP.
  Evidence for the pathway: by sequence model
